Pathway figure: Molecular Mechanistic Pathways Targeted by Natural Antioxidants in the Prevention and Treatment of Chronic Kidney Disease
Paper: Molecular Mechanistic Pathways Targeted by Natural Antioxidants in the Prevention and Treatment of Chronic Kidney Disease. Mohamed Mohany, et al. Antioxidants (Basel). 2022 Jan;11(1):15. PMC8772744, F5
Candidate Homo sapiens genes, from OCR of the figure and alias matching: SMAD2, SMAD3, SMAD4, SMAD7

Caption: Medicinal plants and bioactive compounds with anti-fibrotic activity. The canonical transforming growth factor-beta1 (TGFβ1) pathway involves the binding of TGFβ1 to transforming growth factor-beta receptor (TGFBR). This leads to the phosphorylation and activation of small mothers against decapentaplegic 2/3 (SMAD 2/3). SMAD7, the inhibitory SMAD, inhibits the activation of SMAD 2/3 by the TGFBR. SMAD 7 is negatively regulated by microRNA-21 (miR-21). Active SMAD 2/3 binds the common SMAD (SMAD 4) and translocates to the nucleus to drive the transcription of genes encoding proteins that make up the extracellular matrix, proteins that are involved in epithelial to mesenchymal transition, and pro-fibrotic miRNA. The advanced glycation end products (AGEs) and angiotensin II (ANG 2) drive the activation of MAPKs that activate SMAD 2/3. Nitric oxide (NO) is involved in the inhibition of SMAD 2/3. Chrysin, rutin, and proanthocyanins inhibit the receptor for advanced glycation end products (RAGE), thus reducing the activation of MAPKs. In addition, propolis inhibits the activation of SMAD 2/3 by MAPKs. Astragalus membranaceus increases endothelial nitric oxide synthase (eNOS) and the level NO. A high level of NO inhibits the activation of SMAD 2/3. Rutin directly activates SMAD 7, leading to a reduction in activation of SMAD 2/3. Carya cathayensis inhibits miR-21, the negative modulator of SMAD7. Phylanthus niruri, propolis, bee venom, chrysin, ursolic acid, naringenin, genistein, rutin, betulinic acid reduce the level of TGFβ1, thus inhibiting the activation of TGFBR. Apigenin activates AMPK leading to a decrease in the level of TGFβ1.
